Automatic matches of the figure's words to Homo sapiens gene names (unchecked): ORAI3, ORAI1, ORAI2, STIM1, STIM2, SEL1L, C2, ATF6, XBP1, DDRGK1, DNAJB8, TH, RUNX1, ATF4, ELF2
Automatic matches of the figure's words to Mus musculus gene names (unchecked): Orai3, Orai1, Orai2, Stim1, Stim2, ba, Sel1l, C2, Atf6, Xbp1, Ddrgk1, Dnajb8, Th, Runx1, Atf4, Elf2

Caption: Effectors of ER stress signaling are shown in boxes. Outcome of pathway activation is shown with colored arrows.
Paper: Hormetic ER Stress in Hematopoietic Stem Cells. Larry L. Luchsinger. Curr Opin Hematol. ;28(6):417-423. PMC8544609, F2
Pathway figure: Hormetic ER stress signaling elucidated in HSCs
